Links among COVID-19, cytokine storms, and HF
Promising Therapy for Heart Failure in Patients with Severe COVID-19: Calming the Cytokine Storm. Xiang Peng, et al. Cardiovasc Drugs Ther. 2021 Jan 6 ;35(2):231-247. PMC7786163, F2

Links among COVID-19, cytokine storms, and HF. After SARS-CoV-2 infection, alveolar epithelial cells and alveolar macrophages release PAMPs and DAMPs, which activate the secretion of CCL-2, CCL-3, and CCL-5 and the pro-inflammatory cytokines IL-1β, IL-6, TNF-α, and IFN to activate and recruit pro-inflammatory cells, including T cells, B cells, and macrophages, to the location of the lesion. Upon exposure to a low dose of SARS-CoV-2, the infection is controlled by limited inflammation, while upon high-dose exposure, T-cell and B-cell exhaustions occur due to the limited inflammation induced by the elevated viral load. Increased IFN levels restrain virus replication, while the SARS-CoV-2 N protein antagonizes signaling through type I IFNs via limiting STAT1 and STAT2 phosphorylation. The persistence of stimulation by SARS-CoV-2 triggers the cytokine storm to secrete large amounts of cytokines that promote the progression of HF. (1) IL-6 induces diastolic dysfunction via positive inotropic effects mediated by the JAK-STAT3 pathway in cardiomyocytes. (2) IL-1β and TNF-α exert a negative inotropic effect by changing intracellular calcium homeostasis in cardiomyocytes to cause systolic dysfunction. (3) IL-1β and TNF-α upregulate AT1R on cardiac fibroblasts and then promote collagen deposition and fibrosis mediated by Ang II. (4) LOX-like 2 expression increases in cardiac fibroblasts via elevated TGF-β induced by TNF-α to promote collagen deposition and cardiac fibrosis. (4) Pro-inflammatory cytokines trigger intravascular oxidative stress in dysfunctional endothelial cells to stimulate the production of PAI-1 and then inhibit fibrinolysis, allowing microvascular thrombi to form. Abbreviations: AT1R, angiotensin type 1 receptors; CCL, chemokine (C-C motif) ligand; COVID-19, coronavirus disease 19; DAMPs, damage-associated molecular patterns; IFN, interferon; IL, interleukin; JAK-STAT3, Janus kinase-signal transducer and activator of transcription pathway; LOX, lysyl oxidase; PAMPs, pathogen-associated molecular patterns; PAI-1, plasminogen activator inhibitor type 1; SARS-CoV-2, severe acute respiratory syndrome coronavirus-2; TGF, transforming growth factor, TNF, tumor necrosis factor

Automatic matches of the figure's words to Homo sapiens gene names (unchecked): STAT2, STAT1, CCL3, CCL2, IL1B
